# THRA-TXNRD1 complex

Organism: Homo sapiens
Source: CORUM
Cell line: in vitro
Purification: gst pull down
Reference: PMID 15199063

The selenoprotein thioredoxin reductase (TXNRD1) acts as selenocysteine containing enzyme catalyzing the reduction of thioredoxin as well as transcription coregulator.

Subunits (2):
- THRA (thyroid hormone receptor alpha): Thyroid hormone receptor alpha
- TXNRD1 (thioredoxin reductase 1): Thioredoxin reductase 1, cytoplasmic

Synonyms: THRA-TXNRD1(isoform 4) complex
Functions: nucleus; cellular response to thyroid hormone stimulus
Drugs: Using GST-pulldown experiments, it was shown that liothyronine (T3) enhances the formation of the THRA-TXNRD1 complex (PMID: 15199063).
